Reaction: UTP (MNXM1101474) + beta-D-fructose (MNXM1364098) = UDP (MNXM1102128) + H(+) (MNXM1) + keto-D-fructose 6-phosphate (MNXM89629)
Mass and charge balanced.
Compounds:
- UTP (MNXM1101474; chebi:46398), C9H11N2O15P3, charge -4, SMILES O=C1C=CN([C@@H]2O[C@H](COP(=O)([O-])OP(=O)([O-])OP(=O)([O-])[O-])[C@@H](O)[C@H]2O)C(=O)N1
- beta-D-fructose (MNXM1364098; chebi:28645), C6H12O6, charge 0, SMILES OC[C@H]1O[C@](O)(CO)[C@@H](O)[C@@H]1O
- UDP (MNXM1102128; chebi:58223), C9H11N2O12P2, charge -3, SMILES O=C1C=CN([C@@H]2O[C@H](COP(=O)([O-])OP(=O)([O-])[O-])[C@@H](O)[C@H]2O)C(=O)N1
- H(+) (MNXM1; mnx:PROTON), H, charge 1, SMILES [H+]
- keto-D-fructose 6-phosphate (MNXM89629; chebi:57579), C6H11O9P, charge -2, SMILES O=C(CO)[C@@H](O)[C@H](O)[C@H](O)COP(=O)([O-])[O-]

The same reaction in each source database:
- SABIO-RK: UTP + Fructose = UDP + Fructose 6-phosphate

Names: fructokinase
EC numbers: 2.7.1.4 (fructokinase)
Source identifiers: SABIO-RK 10872
MetaNetX MNXR151490
